Reaction: H(+) (MNXM1) + alpha-aminopropionitrile (MNXM5613) + H2O (WATER) = hydrogen cyanide (MNXM727657) + NH4(+) (MNXM729302) + acetaldehyde (MNXM75)
Mass and charge balanced.
Compounds:
- H(+) (MNXM1; mnx:PROTON), H, charge 1, SMILES [H+]
- alpha-aminopropionitrile (MNXM5613; chebi:27959), C3H6N2, charge 0, SMILES CC(N)C#N
- H2O (WATER; mnx:WATER), H2O, charge 0, SMILES [H]O[H]
- hydrogen cyanide (MNXM727657; chebi:18407), CHN, charge 0, SMILES [H]C#N
- NH4(+) (MNXM729302; chebi:28938), H4N, charge 1, SMILES [H][N+]([H])([H])[H]
- acetaldehyde (MNXM75; chebi:15343), C2H4O, charge 0, SMILES CC=O

The same reaction in each source database:
- KEGG: Hydrogen cyanide + Acetaldehyde + Ammonia <=> alpha-Aminopropiononitrile + H2O
- ModelSEED: NH3 + Acetaldehyde + HCN = H2O + H+ + alpha-Aminopropiononitrile
- ModelSEED: NH3 + Acetaldehyde + Hydrogen cyanide = H2O + H+ + alpha-Aminopropiononitrile

Names: R01410; ATP:N-acetyl-D-glucosamine 6-phosphotransferase; Formamide hydro-lyase; N-acetyl-D-glucosamine 2-epimerase; N-acetylglucosamine kinase; cyanide hydratase; formamide dehydratase; formamide hydro-lyase; formamide hydro-lyase (cyanide-forming); N-acylglucosamine 2-epimerase
EC numbers: 2.7.1.59 (N-acetylglucosamine kinase); 4.2.1.66 (cyanide hydratase); 5.1.3.8 (N-acylglucosamine 2-epimerase)
Source identifiers: KEGG R01410, ModelSEED rxn01024, ModelSEED rxn39297
MetaNetX MNXR106976
